Curated chemical-gene interactions, Comparative Toxicogenomics Database
Organism: Mus musculus

Interactions in context:
- the compound affects the reaction [SLC22A5 gene mutant form affects the transport of and affects the abundance of Pyrilamine] (PMID 19821448)

Compound: Cyproheptadine (MeSH D003533)
